EC 2.1.1.342: anaerobilin synthase

Reaction catalysed:
- 2 reduced [flavodoxin] + heme b + 2 S-adenosyl-L-methionine = anaerobilin + 2 oxidized [flavodoxin] + Fe(2+) + 5'-deoxyadenosine + L-methionine + S-adenosyl-L-homocysteine
Comments:
- The enzyme, studied from the bacterium Escherichia coli O157:H7, is a radical SAM (AdoMet) enzyme that is involved in heme degradation and iron utilization under anaerobic conditions.
- The enzyme uses two SAM molecules for the reaction.
- The first molecule is used to generate a 5'-deoxyadenosyl radical, which abstracts a hydrogen atom from the methyl group of the second SAM molecule.
- The newly formed methylene radical attacks the substrate, causing a rearrangement of the porphyrin ring that results in the liberation of iron.
Class: Transferases (EC 2.-.-.-) > Transferring one-carbon groups (EC 2.1.-.-) > Methyltransferases (EC 2.1.1.-)
Rhea reactions: heme b + 2 reduced [flavodoxin] + 2 S-adenosyl-L-methionine = anaerobilin + 2 oxidized [flavodoxin] + Fe(2+) + 5'-deoxyadenosine + L-methionine + S-adenosyl-L-homocysteine (RHEA:15429)
Cofactors recorded on its proteins: [4Fe-4S] cluster (1)

Swiss-Prot proteins (1 in 1 organisms):
- Escherichia coli O157:H7: chuW (A0A384LP51)
